Relations of Homo sapiens SETP20 in Comparative Toxicogenomics Database, through Pathway Commons

SETP20 is affected by aristolochic acid A [PMID 33212167]; cadmium dichloride [PMID 26472689].